CSH1: pathway-derived functional interactions
Reactome functional interaction network. Organism: Homo sapiens.

CSH1 acts on [activation, shared input] GHR.
CSH1 is functionally linked, without direction, to [same complex, same reaction, shared input] BTRC, CUL1, RBX1, SH2B1, SKP1.
CSH1 is functionally linked, without direction, to [same complex, shared input] GH1, GH2, JAK2, PRL, PRLR, PTPN11, STAT5A, STAT5B.